Pathways to cellular senescence in eukaryotic cells
Cellular Senescence in the Kidney. Marie-Helena Docherty, et al. J Am Soc Nephrol. 2019 May;30(5):726-736. PMC6493983, F1

Pathways to cellular senescence in eukaryotic cells. Multiple discrete cellular insults act via distinct signaling mechanisms to induce cell-cycle arrest in the kidney at either the G1/S (via inhibition of cdk2 and/or cdk4/6) or G2/M checkpoints (via Chk1/2 activation or cdc2/25c inhibition). Inactivation of oncogenes and spindle/epigenetic/nucleolar stress trigger activation of the cyclin-dependent kinase inhibitor p16ink4a. Telomere shortening, DNA damage, mitogen or oncogene activation, and hypoxia/reoxygenation also result in G1/S cell-cycle arrest, via a pathway dependent on p53 and p21cip1 activation. In contrast to this, developmental senescence appears to induce p21cip1 by pathways mediated by TGFβ/PI3K and independent of p53. ATM/ATR/ARF, Ataxia–Telangiectasia Mutated/Ataxia Telangiectasia and Rad3-related protein/p14 Alternate Reading Frame (human).

Possible Homo sapiens genes, matched automatically to the figure's text: ATR, ATM, CDK6, CDK2, CDK4, COL4A1, ACTA2
Possible Mus musculus genes, matched automatically to the figure's text: Atr, Atm, gs, Gs, Cdk6, Cdk2, Cdk4, Col4a1, Acta2
